MNXR202910: reaction in the MetaNetX namespace

Reaction: a long-chain (2E)-enoyl-CoA (MNXM147013) + H2O2 (MNXM732620) = a long-chain 2,3-saturated fatty acyl-CoA (MNXM147014) + O2 (MNXM735438)
Not balanced or not checked.
Compounds:
- a long-chain (2E)-enoyl-CoA (MNXM147013; chebi:83727), C24H33N7O17P3S*, charge -4, SMILES [*]/C=C/C(=O)SCCNC(=O)CCNC(=O)[C@H](O)C(C)(C)COP(=O)([O-])OP(=O)([O-])OC[C@H]1O[C@@H](N2C=NC3=C2N=CN=C3N)[C@H](O)[C@@H]1OP(=O)([O-])[O-]
- H2O2 (MNXM732620; chebi:16240), H2O2, charge 0, SMILES [H]OO[H]
- a long-chain 2,3-saturated fatty acyl-CoA (MNXM147014; chebi:83721), C24H35N7O17P3S*, charge -4, SMILES [*]CCC(=O)SCCNC(=O)CCNC(=O)[C@H](O)C(C)(C)COP(=O)([O-])OP(=O)([O-])OC[C@H]1O[C@@H](N2C=NC3=C2N=CN=C3N)[C@H](O)[C@@H]1OP(=O)([O-])[O-]
- O2 (MNXM735438; chebi:15379), O2, charge 0, SMILES O=O

The same reaction in each source database:
- Rhea 78851: a long-chain 2,3-saturated fatty acyl-CoA + O2 = a long-chain (2E)-enoyl-CoA + H2O2
